Rhein Induces Oral Cancer Cell Apoptosis and ROS via Suppresse AKT/mTOR Signaling Pathway In Vitro and In Vivo
Rhein Induces Oral Cancer Cell Apoptosis and ROS via Suppresse AKT/mTOR Signaling Pathway In Vitro and In Vivo. Haibo Zhang, et al. Int J Mol Sci. 2023 May;24(10). PMC10218067, F7

Rhein induces OC cell apoptosis and ROS via suppressed AKT/mTOR signaling pathway

Candidate Homo sapiens genes, from OCR of the figure and alias matching: CCNA1, CDK2, CCNE1, BCL2, MTOR
